# Avexitide acetate (USAN)
KEGG drug D11419

## Properties
* Formula: C149H234N40O47S. (C2H4O2)3
* Exact mass: 3547.7505
* Mol weight: 3549.91

## Efficacy
* Antihypoglycemia, Glucagon-like peptide 1 (GLP-1) receptor antagonist

## Targets
* GLP1R

## Pathways of the targets
* Neuroactive ligand-receptor interaction (hsa04080)
* Insulin secretion (hsa04911)

## Classification
* Target-based classification of drugs > G Protein-coupled receptors > Secretin receptor family > Glucagon > GLP1R

## Comment
* Treatment of post-bariatric hypoglycemia (PBH)

## Cross-references
* CAS: 2051593-46-3
* PubChem: 384585396
